LAC1 (SGD:S000001491)
GO-CAM causal activity model. Organism: Saccharomyces cerevisiae S288C.

Annotated activities:
- LAC1 acts in ceramide biosynthetic process [mutant phenotype: PMID 11694577]
- LAC1 has sphingosine N-acyltransferase activity [mutant phenotype: PMID 11694577]
Other statements:
- LAC1 (located in endoplasmic reticulum) [direct assay: PMID 10198056]
- LAC1 (located in nuclear periphery) [high throughput direct assay: PMID 26928762]
- LAC1 (part of acyl-CoA ceramide synthase complex) [direct assay: PMID 15692566]